Curated chemical-gene interactions, Comparative Toxicogenomics Database
Organism: Mus musculus

The compound results in increased expression of mRNA:
- Acsm1, Ces1g, Ephx1, Nqo1 (PMID 17311802)

The compound results in increased activity of protein:
- Nfe2l2 (PMID 30114225)
- Nr1i3 (PMID 30203046)

Compound: quintozene (MeSH C005805)
